Pathway: biotin biosynthesis
Organism: Ehrlichia sennetsu (strain ATCC VR-367 / Miyayama) (Neorickettsia sennetsu)

Class: Cofactor biosynthesis

Sub-pathway: biotin from 7,8-diaminononanoate
Step 1 of 2: ATP-dependent dethiobiotin synthetase BioD, gene bioD (NSE_0617), UniProt Q2GDE9, EC 6.3.3.3
  (7R,8S)-7,8-diammoniononanoate + CO2 + ATP = (4R,5S)-dethiobiotin + ADP + phosphate + 3 H(+) [RHEA:15805]
  Cofactors: Mg(2+)
  Location: Cytoplasm
  Function: Catalyzes a mechanistically unusual reaction, the ATP-dependent insertion of CO2 between the N7 and N8 nitrogen atoms of 7,8-diaminopelargonic acid (DAPA, also called 7,8-diammoniononanoate) to form a ureido ring.
  Evidence for the pathway: by sequence model
Step 2 of 2: Biotin synthase, gene bioB (NSE_0612), UniProt Q2GDF4, EC 2.8.1.6
  (4R,5S)-dethiobiotin + (sulfur carrier)-SH + 2 reduced [2Fe-2S]-[ferredoxin] + 2 S-adenosyl-L-methionine = (sulfur carrier)-H + biotin + 2 5'-deoxyadenosine + 2 L-methionine + 2 oxidized [2Fe-2S]-[ferredoxin] [RHEA:22060]
  Cofactors: [4Fe-4S] cluster, [2Fe-2S] cluster
  Function: Catalyzes the conversion of dethiobiotin (DTB) to biotin by the insertion of a sulfur atom into dethiobiotin via a radical-based mechanism.
  Evidence for the pathway: by sequence model
